MNXR171109: reaction in the MetaNetX namespace

Reaction: (E)-4-hydroxynon-2-enal + H(+) + NADPH = NADP(+) + (E)-4-hydroxynon-2-en-1-ol
Mass and charge balanced.
Compounds:
- (E)-4-hydroxynon-2-enal (MNXM1371961; chebi:58968), C9H16O2, charge 0, SMILES CCCCCC(O)/C=C/C=O
- H(+) (MNXM1; mnx:PROTON), H, charge 1, SMILES [H+]
- NADPH (MNXM738702; chebi:57783), C21H26N7O17P3, charge -4, SMILES NC(=O)C1=CN([C@@H]2O[C@H](COP(=O)([O-])OP(=O)([O-])OC[C@H]3O[C@@H](N4C=NC5=C4N=CN=C5N)[C@H](OP(=O)([O-])[O-])[C@@H]3O)[C@@H](O)[C@H]2O)C=CC1
- NADP(+) (MNXM5; chebi:58349), C21H25N7O17P3, charge -3, SMILES NC(=O)C1=CC=C[N+]([C@@H]2O[C@H](COP(=O)([O-])OP(=O)([O-])OC[C@H]3O[C@@H](N4C=NC5=C4N=CN=C5N)[C@H](OP(=O)([O-])[O-])[C@@H]3O)[C@@H](O)[C@H]2O)=C1
- (E)-4-hydroxynon-2-en-1-ol (MNXM746774; chebi:142617), C9H18O2, charge 0, SMILES CCCCCC(O)/C=C/CO

The same reaction in each source database:
- Rhea 58416: (E)-4-hydroxynon-2-en-1-ol + NADP(+) = (E)-4-hydroxynon-2-enal + NADPH + H(+)
